A biochemical reaction

[Equation]
dTDP-galactose + 2 NADP+ + H2O <=> dTDP-D-galacturonate + 2 NADPH + 2 H+

[Compounds]
  H2O (C00001, H2O)
  NADPH (C00005, C21H30N7O17P3)
  NADP+ (C00006, C21H29N7O17P3)
  H+ (C00080, H)
  dTDP-galactose (C02097, C16H26N2O16P2)
  dTDP-D-galacturonate (C03034, C16H24N2O17P2)

[Substrate-product pairs]
  NADPH / NADP+ (RC00001)
  dTDP-galactose / dTDP-D-galacturonate (RC00291)

Name of this reaction: dTDP-D-galactose:NADP+ 6-oxidoreductase
KEGG reaction R07150

[Enzymes]
  dTDP-galactose 6-dehydrogenase (EC 1.1.1.186)

[Comment]
  NAD+ (see R03826)

[Cross-references]
  RHEA: 12399
